MNXR192564: (+)-pinoresinol hydroxylase

Reaction: (+)-6-hydroxypinoresinol (MNXM1112445) + 2 H(+) (MNXM1) + 2 Cu(+) (MNXM734750) = (+)-pinoresinol (MNXM5999) + 2 Cu(2+) (MNXM731166) + H2O (WATER)
Mass and charge balanced.
Compounds:
- (+)-6-hydroxypinoresinol (MNXM1112445; chebi:155844), C20H22O7, charge 0, SMILES COC1=C(O)C=CC([C@H]2OC[C@H]3[C@@H]2CO[C@]3(O)C2=CC(OC)=C(O)C=C2)=C1
- H(+) (MNXM1; mnx:PROTON), H, charge 1, SMILES [H+]
- Cu(+) (MNXM734750; chebi:49552), Cu, charge 1, SMILES [Cu+]
- (+)-pinoresinol (MNXM5999; chebi:40), C20H22O6, charge 0, SMILES COC1=C(O)C=CC([C@H]2OC[C@H]3[C@@H]2CO[C@@H]3C2=CC(OC)=C(O)C=C2)=C1
- Cu(2+) (MNXM731166; chebi:29036), Cu, charge 2, SMILES [Cu+2]
- H2O (WATER; mnx:WATER), H2O, charge 0, SMILES [H]O[H]
EC numbers: 1.17.9.2 ((+)-pinoresinol hydroxylase)

The same reaction in each source database:
- MetaCyc RXN-19409: (+)-pinoresinol + H2O + 2 an oxidized azurin => (+)-6-hydroxypinoresinol + 2 a reduced azurin + 2 H+
